Carbohydrate Degradation (MetaCyc pathway class)

ModelSEED biochemistry holds 495 reactions in this class.

Broader classes: Degradation/Utilization/Assimilation

Narrower classes: Acetaldehyde Biosynthesis; Alkene Degradation; Carrageenan Degradation; Cellulose Degradation; Chitin Degradation; D-arabinose Degradation; Entner-Duodoroff Pathways; Galactose Degradation; Glycan Degradation; Glycogen Degradation; Glycosaminoglycan Degradation; L-arabinose Degradation; L-rhamnose Degradation; Lactose Degradation; N-acetylglucosamine degradation; N-Acetylneuraminate and N-Acetylmannosamine Degradation; Pectin Degradation; Polysaccharide Degradation; Propane Degradation; Rhamnogalacturonan Type I Degradation; Starch Degradation; Sucrose Degradation; Sugar Degradation; Trehalose Degradation; Xylan Degradation; Xyloglucan Degradation; Xylose Degradation

Pathways whose reactions all fall in this class (152):
- β-(1,4)-mannan degradation (10 reactions)
- β-1,4-D-mannosyl-N-acetyl-D-glucosamine degradation (3 reactions)
- ι-carrageenan degradation (1 reactions)
- κ-carrageenan degradation (4 reactions)
- λ-carrageenan degradation (2 reactions)
- (1,3)-β-D-xylan degradation (3 reactions)
- (1,4)-β-D-xylan degradation (2 reactions)
- 2'-deoxy-α-D-ribose 1-phosphate degradation (3 reactions)
- 2-methylpropene degradation (9 reactions)
- 2-O-α-mannosyl-D-glycerate degradation (2 reactions)
- 3,6-anhydro-α-L-galactopyranose degradation (7 reactions)
- acetaldehyde biosynthesis I (1 reactions)
- acetaldehyde biosynthesis II (1 reactions)
- acetoin degradation (1 reactions)
- agarose degradation (3 reactions)
- alginate degradation (13 reactions)
- Bifidobacterium shunt (20 reactions)
- butane degradation (4 reactions)
- cellulose and hemicellulose degradation (cellulolosome) (3 reactions)
- cellulose degradation I (cellulosome) (2 reactions)
- cellulose degradation II (fungi) (6 reactions)
- chitin degradation I (archaea) (9 reactions)
- chitin degradation II (Vibrio) (6 reactions)
- chitin degradation III (Serratia) (7 reactions)
- chitin derivatives degradation (9 reactions)
- chitobiose degradation (2 reactions)
- chondroitin sulfate degradation (metazoa) (1 reactions)
- chondroitin sulfate degradation I (bacterial) (10 reactions)
- cyclobis-(1→6)-α-nigerosyl degradation (3 reactions)
- D-allose degradation (3 reactions)
- D-arabinose degradation I (5 reactions)
- D-arabinose degradation II (3 reactions)
- D-arabinose degradation III (6 reactions)
- D-arabitol degradation (2 reactions)
- D-galactosamine and N-acetyl-D-galactosamine degradation (3 reactions)
- D-galactose degradation I (Leloir pathway) (11 reactions)
- D-galactose degradation II (3 reactions)
- D-galactose degradation IV (5 reactions)
- D-galactose degradation V (Leloir pathway) (11 reactions)
- D-galactose detoxification (6 reactions)
- D-mannose degradation (1 reactions)
- D-sorbitol biosynthesis I (3 reactions)
- D-sorbitol degradation II (2 reactions)
- D-xylose degradation I (5 reactions)
- D-xylose degradation II (2 reactions)
- D-xylose degradation III (6 reactions)
- D-xylose degradation IV (7 reactions)
- D-xylose degradation V (6 reactions)
- dermatan sulfate degradation (metazoa) (1 reactions)
- dermatan sulfate degradation I (bacterial) (5 reactions)
- Entner-Doudoroff pathway I (11 reactions)
- Entner-Doudoroff pathway II (non-phosphorylative) (14 reactions)
- Entner-Doudoroff pathway III (semi-phosphorylative) (12 reactions)
- Entner-Doudoroff shunt (2 reactions)
- ethanol degradation I (2 reactions)
- ethene and chloroethene degradation (8 reactions)
- extended VTC2 cycle (3 reactions)
- fructan degradation (5 reactions)
- fructose degradation (2 reactions)
- fucose degradation (4 reactions)
- gellan degradation (3 reactions)
- glucose and glucose-1-phosphate degradation (12 reactions)
- glucose degradation (oxidative) (11 reactions)
- glucuronoarabinoxylan degradation (1 reactions)
- glycogen degradation I (10 reactions)
- glycogen degradation II (9 reactions)
- glycogen degradation III (via anhydrofructose) (5 reactions)
- glycolysis I (from glucose 6-phosphate) (15 reactions)
- glycolysis II (from fructose 6-phosphate) (12 reactions)
- glycolysis III (from glucose) (14 reactions)
- heparan sulfate degradation (4 reactions)
- heparin degradation (6 reactions)
- homogalacturonan degradation (1 reactions)
- homolactic fermentation (15 reactions)
- hyaluronan degradation (3 reactions)
- isoprene degradation (6 reactions)
- kojibiose degradation (3 reactions)
- L-arabinan degradation (2 reactions)
- L-arabinose degradation I (5 reactions)
- L-arabinose degradation II (5 reactions)
- L-arabinose degradation III (16 reactions)
- L-arabinose degradation IV (16 reactions)
- L-galactose degradation (1 reactions)
- L-glucose degradation (7 reactions)
- L-lyxose degradation (4 reactions)
- L-rhamnose degradation I (6 reactions)
- L-rhamnose degradation II (10 reactions)
- L-rhamnose degradation III (9 reactions)
- L-sorbose degradation (4 reactions)
- lactose and galactose degradation I (5 reactions)
- lactose degradation II (5 reactions)
- lactose degradation III (2 reactions)
- laminaribiose degradation (2 reactions)
- maltose degradation (2 reactions)
- mannitol biosynthesis (1 reactions)
- mannitol degradation II (5 reactions)
- melibiose degradation (2 reactions)
- methyl tert-butyl ether degradation (11 reactions)
- N-acetyl-D-galactosamine degradation (4 reactions)
- N-acetylglucosamine degradation I (3 reactions)
- N-acetylglucosamine degradation II (4 reactions)
- N-acetylneuraminate and N-acetylmannosamine degradation I (4 reactions)
- N-acetylneuraminate and N-acetylmannosamine degradation II (1 reactions)
- pectin degradation I (5 reactions)
- pectin degradation II (5 reactions)
- pentose phosphate pathway (10 reactions)
- pentose phosphate pathway (non-oxidative branch) (6 reactions)
- pentose phosphate pathway (oxidative branch) I (4 reactions)
- pentose phosphate pathway (partial) (3 reactions)
- plant arabinogalactan type II degradation (1 reactions)
- porphyran degradation (7 reactions)
- propane degradation I (4 reactions)
- propane degradation II (5 reactions)
- propene degradation (7 reactions)
- pyruvate fermentation to ethanol II (2 reactions)
- pyruvate fermentation to ethanol III (4 reactions)
- pyruvate fermentation to lactate (1 reactions)
- rhamnogalacturonan type I degradation I (1 reactions)
- rhamnogalacturonan type I degradation II (bacteria) (4 reactions)
- ribitol degradation (2 reactions)
- ribose phosphorylation (4 reactions)
- stachyose degradation (13 reactions)
- starch degradation I (2 reactions)
- starch degradation II (10 reactions)
- starch degradation III (5 reactions)
- starch degradation IV (4 reactions)
- starch degradation V (7 reactions)
- sucrose degradation I (sucrose phosphotransferase) (4 reactions)
- sucrose degradation II (sucrose synthase) (10 reactions)
- sucrose degradation III (sucrose invertase) (8 reactions)
- sucrose degradation IV (sucrose phosphorylase) (7 reactions)
- sucrose degradation V (sucrose α-glucosidase) (6 reactions)
- sucrose degradation VII (sucrose 3-dehydrogenase) (6 reactions)
- superpathway of anaerobic sucrose degradation (25 reactions)
- superpathway of glucose and xylose degradation (23 reactions)
- superpathway of glycolysis and the Entner-Doudoroff pathway (20 reactions)
- superpathway of N-acetylglucosamine, N-acetylmannosamine and N-acetylneuraminate degradation (7 reactions)
- superpathway of pentose and pentitol degradation (59 reactions)
- trehalose degradation I (low osmolarity) (4 reactions)
- trehalose degradation II (cytosolic) (3 reactions)
- trehalose degradation III (2 reactions)
- trehalose degradation IV (5 reactions)
- trehalose degradation V (6 reactions)
- trehalose degradation VI (periplasmic) (3 reactions)
- UDP-α-D-galactose biosynthesis (3 reactions)
- UDP-α-D-glucose biosynthesis I (4 reactions)
- ulvan degradation (2 reactions)
- VTC2 cycle (2 reactions)
- xylitol degradation (2 reactions)
- xyloglucan degradation I (endoglucanase) (1 reactions)
- xyloglucan degradation II (exoglucanase) (14 reactions)
- xyloglucan degradation III (cellobiohydrolase) (1 reactions)